Kaempferol 3-O-beta-D-glucosylgalactoside
KEGG compound C16490
Also called: Panasenoside

Properties
* Formula: C27H30O16
* Exact mass: 610.1534
* Mol weight: 610.52

Reactions
* Kaempferol-3-O-galactoside + UDP-glucose <=> Kaempferol 3-O-beta-D-glucosylgalactoside + UDP (R08128, EC 2.4.1.-)

Pathways
* Flavone and flavonol biosynthesis (map00944)
* Biosynthesis of secondary metabolites (map01110)

Classification
* Lipids > PK  Polyketides > PK12 Flavonoids > PK1211 Flavones and Flavonols
* Phytochemical compounds > Flavonoids > Flavonoids > Flavonols
* Glycosides > O-glycosides > Flavonoid glycosides > Flavones and flavonols
* Dietary phytochemicals [br08012.html] > Flavonoids

Cross-references
* PubChem: 47205786
* LIPIDMAPS: LMPK12111666
* KNApSAcK: C00005157
* NIKKAJI: J94.494G
